Text mining of the figure suggests these Homo sapiens genes: KMO, KYNU, TPH2, TPH1
Text mining of the figure suggests these Mus musculus genes: Kmo, Kynu, Tph2, Tph1

Caption: Stress and the regulation of the major metabolic pathway of tryptophan: the kynurenine pathway. From the bottom right, in a basal state 5% of dietary tryptophan is metabolized into serotonin while 95% of tryptophan is metabolized into kynurenine [,]. Chronic stress is known to increase pro-inflammatory cytokines and elevate glucocorticoid levels through dysregulation of the HPA axis []. Glucocorticoids enhance TDO expression in the brain, liver and gut, while pro-inflammatory cytokines enhance IDO expression in the brain and gut as well as KMO expression in the brain [,]. Since KMO is the first enzyme involved in metabolizing kynurenine into neurotoxic quinolinic acid and since kynurenine is capable of crossing the blood-brain-barrier, chronic stress therefore increases neurotoxicity in the brain by upregulation of the neurotoxic branch of the kynurenine pathway [,]. HPA—hypothalamic–pituitary–adrenal axis; GR—glucocorticoid receptor; TDO—tryptophan-2,3-dioxygenase; IDO—indolamine-2,3-dioxygenase; KMO—kynurenine 3-monooxygenase; KYNU—kynureninase; 3-HK—3-hydroxykynurenine; 3-HAA—3-hydroxyanthranilic acid; 3-HAO—3-hydroxyanthranilic acid oxidase; KAT—kynurenine aminotransferases; 5-HTP—5-hydroxytryptophan; TPH1/2—tryptophan hydroxylase; AADC—aromatic amino acid decarboxylase.
Paper: The Effects of Stress and Diet on the “Brain–Gut” and “Gut–Brain” Pathways in Animal Models of Stress and Depression. Mauritz F. Herselman, et al. Int J Mol Sci. 2022 Feb;23(4):2013. PMC8875876, F4
Pathway figure: Effects of Stress and Diet on the “Brain–Gut” and “Gut–Brain” Pathways in Animal Models of Stress and Depression
